Conversion of PanAms into CoA antimetabolites
Pantothenate and CoA biosynthesis in Apicomplexa and their promise as antiparasitic drug targets. Laura E. de Vries, et al. PLoS Pathog. 2021 Dec;17(12):e1010124. PMC8717973, F4

PanAms are converted into CoA antimetabolites (CoA-PanAms) using 3 enzymes of the CoA pathway and reduce acetyl-CoA levels. Mutations in AcAS and ACS11 determine the resistance phenotype against iPanAms, which is indicated by the increased concentration of PanAms needed to kill parasites with mutations (yellow and orange lines) compared to wild-type parasites (gray line). Parasites are more resistant when both AcAS and ACS11 are mutated (dark orange line) than parasites with a single mutation in one of these enzymes (yellow and light orange lines). CoA-PanAm blocks the activity of the CoA-utilizing enzyme AcAS (red boxes), thereby reducing acetyl-CoA levels that may lead to downstream effects on protein modification or fatty acid metabolism in asexual blood stages. It is hypothesized that CoA-PanAm cannot bind to the mutated AcAS (dashed line), resulting in a normal level of acetyl-CoA. Whether ACS11 is a target of CoA-PanAm is still unknown. AcAS, acetyl-CoA synthetase; ACS11, acyl-CoA synthetase 11; CoA, coenzyme A; CoA-PanAm, pantothenamide CoA-analog; DPCK, dephospho-CoA kinase; dP-CoA, dephospho-CoA; dPCoA-PanAm, pantothenamide dephospho-CoA-analog; iPanAms, inverted-amide PanAms; Pan, pantothenate; PanAm, pantothenamide; PanK, pantothenate kinase; PPAT, phosphopantetheine adenylyltransferase; PPCDC, phosphopantothenoylcysteine decarboxylase; PPCS, phosphopantothenoylcysteine synthetase; 4′-P-Pan, 4′-phosphopantothenate; 4′P-PanAm, 4′-phosphopantothenamide; 4′-P-PC, 4′-phosphopantothenoyl-L-cysteine; 4′P-PT, pantetheine-4′-phosphate.

Automatic matches of the figure's words to Homo sapiens gene names (unchecked): PPCS, PPCDC, PPAT
Automatic matches of the figure's words to Mus musculus gene names (unchecked): Ppcs, Ppcdc, Ppat, oh, ac
